Left side:
- a 2-oxo-3-(phosphooxy)propyl medium-chain 3-oxoalkanoate [2-oxo-3-(phosphooxy)propyl medium-chain 3-oxoalkanoate]: CHEBI:141053; formula C6H6O8PR, charge -2; SMILES *C(=O)CC(=O)OCC(=O)COP(=O)([O-])[O-]
Right side:
- a (4-alkanoyl-5-oxo-2,5-dihydrofuran-3-yl)methyl phosphate [(4-alkanoyl-5-oxo-2,5-dihydrofuran-3-yl)methyl phosphate(2−)]: CHEBI:138603; formula C6H4O7PR, charge -2; SMILES *C(=O)C1=C(COP(=O)([O-])[O-])COC1=O
- H2O [water]: CHEBI:15377; formula H2O, charge 0; SMILES O
Reaction SMILES (left to right): *C(=O)CC(=O)OCC(=O)COP(=O)([O-])[O-]>>*C(=O)C1=C(COP(=O)([O-])[O-])COC1=O.[H]O[H]
Status: approved, chemically balanced.

Literature: PMID:17277085, PMID:33146163

These participants make up RHEA:84051: a 2-oxo-3-(phosphooxy)propyl medium-chain 3-oxoalkanoate = a (4-alkanoyl-5-oxo-2,5-dihydrofuran-3-yl)methyl phosphate + H2O
Cross-references: MetaCyc RXN-18653; KEGG R13419
Comment: This reaction can occur spontaneously. RHEA:84051 part of RHEA:84095
